Reaction: H2O + Fetuin <-> N-Acetylneuraminate + Fetuin (SABIO-RK)

Homo sapiens: exo-alpha-sialidase (EC 3.2.1.18). Source: Human placental sialidase: further purification and characterization (PMID 3360767).
  - Fetuin + H2O => N-Acetylneuraminate + Fetuin; tissue placenta; pH 4.5, 37 °C; Km(Fetuin) 0.00253 M, concentration(Fetuin) 0.0007 to 0.002 M
Homo sapiens: exo-alpha-sialidase (EC 3.2.1.18). Source: Human placental sialidase: partial purification and characterization (PMID 3654592).
  - H2O + Fetuin => Fetuin + N-Acetylneuraminate; tissue placenta; rate law Michaelis-Menten; pH 4.5, 37 °C; concentration(Fetuin) 0.0007 to 0.002 M, Km(Fetuin) 0.00253 M
Homo sapiens: exo-alpha-sialidase (EC 3.2.1.18). Source: Characterization of neuraminidase activity of cultured human fibroblasts (PMID 444545).
  - H2O + Fetuin => N-Acetylneuraminate + Fetuin; tissue fibroblast; pH 4.2, 37 °C; concentration(Fetuin) 0 to 0.002 M, Km(Fetuin) 0.00036 M
Homo sapiens: exo-alpha-sialidase (EC 3.2.1.18), NEU2 (Q9Y3R4). Source: Properties of recombinant human cytosolic sialidase HsNEU2. The enzyme hydrolyzes monomerically dispersed GM1 ganglioside molecules (PMID 14613940).
  - H2O + Fetuin => Fetuin + N-Acetylneuraminate
  - Fetuin + H2O => Fetuin + N-Acetylneuraminate
Oryctolagus cuniculus: exo-alpha-sialidase (EC 3.2.1.18). Source: Purification and properties of rabbit spermatozoal acrosomal neuraminidase (PMID 66917).
  - Fetuin + H2O => Fetuin + N-Acetylneuraminate; tissue spermatozoon; rate law Michaelis-Menten; pH 5, 37 °C; Vmax 1.183e-06 mol s^-1 g^-1, concentration(unknown compound) 0.2 mg/ml, Km(Fetuin) 1.17e-05 M
Rattus norvegicus: exo-alpha-sialidase (EC 3.2.1.18). Source: The purification and properties of a mammalian neuraminidase (sialidase) (PMID 4711815).
  - Fetuin + H2O => Fetuin + N-Acetylneuraminate; tissue heart; Vmax 3.972e-07 mol s^-1 g^-1